MNXR145999: L-phenylalanine:tRNA(Ala) ligase (AMP-forming)

Reaction: diphosphate + AMP + L-Phenylalanyl-tRNA(Phe) = ATP + L-phenylalanine + a tRNAPhe
Not balanced or not checked.
Compounds:
- diphosphate (MNXM11; chebi:33019), HO7P2, charge -3, SMILES [H]OP(=O)([O-])OP(=O)([O-])[O-]
- AMP (MNXM728294; chebi:456215), C10H12N5O7P, charge -2, SMILES NC1=NC=NC2=C1N=CN2[C@@H]1O[C@H](COP(=O)([O-])[O-])[C@@H](O)[C@H]1O
- L-Phenylalanyl-tRNA(Phe) (MNXM741194; keggC:C03511), C24H34NO17P2*3, charge 0, SMILES [*][C@@H]1O[C@H](COP(=O)(O)O[C@H]2[C@@H](O)[C@H]([*])O[C@@H]2COP(=O)(O)O[C@H]2[C@@H](O)[C@H]([*])O[C@@H]2CO)[C@@H](OC(=O)[C@@H](N)CC2=CC=CC=C2)[C@H]1O
- ATP (MNXM3; chebi:30616), C10H12N5O13P3, charge -4, SMILES NC1=NC=NC2=C1N=CN2[C@@H]1O[C@H](COP(=O)([O-])OP(=O)([O-])OP(=O)([O-])[O-])[C@@H](O)[C@H]1O
- L-phenylalanine (MNXM741664; chebi:58095), C9H11NO2, charge 0, SMILES [NH3+][C@@H](CC1=CC=CC=C1)C(=O)[O-]
- a tRNAPhe (MNXM90753; metacycM:PHE-tRNAs), C28H34N11O21P3*, charge -3, SMILES [*]OP(=O)([O-])OC[C@H]1O[C@@H](N2C=CC(N)=NC2=O)[C@H](O)[C@@H]1OP(=O)([O-])OC[C@H]1O[C@@H](N2C=CC(N)=NC2=O)[C@H](O)[C@@H]1OP(=O)([O-])OC[C@H]1O[C@@H](N2C=NC3=C(N)N=CN=C32)[C@H](O)[C@@H]1O
EC numbers: 6.1.1.20 (phenylalanine--tRNA ligase)

The same reaction in each source database:
- KEGG R03660 (L-phenylalanine:tRNA(Ala) ligase (AMP-forming)): ATP + L-Phenylalanine + tRNA(Phe) <=> AMP + Diphosphate + L-Phenylalanyl-tRNA(Phe)
